Glutaredoxin
KEGG compound C07292

## Reactions
  Arsenate ion + Glutaredoxin <=> Arsenite + Glutaredoxin disulfide (R05747, EC 1.20.4.1)
  S-Sulfo-L-cysteine + Glutaredoxin <=> L-Cysteine + Sulfite + Glutaredoxin disulfide (R10409)
  Glutaredoxin + ROOH <=> Glutaredoxin disulfide + H2O + ROH (R12571, EC 1.11.1.25)

## Comment
  Generic compound in reaction hierarchy

## Cross-references
  PubChem: 9501
  ChEBI: 48464 48465
